Caption: Biosynthetic pathway for α-tocopherol in Synechocystis sp. PCC 6803. HPPD, 4-hydroxyphenylpyruvate dioxygenase; HPT, homogentisate phytyltransferase; MPBQ MT, 2-methyl-6-phytyl-1,4-benzoquinone methyltransferase; TC, tocopherol cyclase; γ-TMT, γ-tocopherol methyltransferase.
Paper: α-Tocopherol Plays a Role in Photosynthesis and Macronutrient Homeostasis of the Cyanobacterium Synechocystis sp. PCC 6803 That Is Independent of Its Antioxidant Function. Yumiko Sakuragi, et al. Plant Physiol. 2006 Jun;141(2):508-521. PMC1475434, F1
Pathway figure: Biosynthetic pathway for Alpha-tocopherol in Synechocystis sp
